Curated chemical-gene interactions, Comparative Toxicogenomics Database
Organism: Rattus norvegicus

Interactions in context:
- NR3C1 protein binds to the compound (PMID 1597467)

Compound: deacylcortivazol (MeSH C029415)
